MNXR116040: 3-oxopropanoate:NAD(P)+ oxidoreductase

Reaction: 3-oxopropanoate + NAD(P) + H2O = NAD(P)H + malonate
Not balanced or not checked.
Compounds:
- 3-oxopropanoate (MNXM1368841; chebi:33190), C3H3O3, charge -1, SMILES O=CCC(=O)[O-]
- NAD(P) (MNXM137; metacycM:NAD-P-OR-NOP), C21H25N7O14P2*, charge -1, SMILES [*]O[C@@H]1[C@H](O)[C@@H](COP(=O)([O-])OP(=O)([O-])OC[C@H]2O[C@@H]([N+]3=CC=CC(C(N)=O)=C3)[C@H](O)[C@@H]2O)O[C@H]1N1C=NC2=C(N)N=CN=C21
- H2O (WATER; mnx:WATER), H2O, charge 0, SMILES [H]O[H]
- NAD(P)H (MNXM162231; metacycM:NADH-P-OR-NOP), C21H26N7O14P2*, charge -2, SMILES [*]O[C@@H]1[C@H](O)[C@@H](COP(=O)([O-])OP(=O)([O-])OC[C@H]2O[C@@H](N3C=CCC(C(N)=O)=C3)[C@H](O)[C@@H]2O)O[C@H]1N1C=NC2=C1N=CN=C2N
- malonate (MNXM730881; chebi:15792), C3H2O4, charge -2, SMILES O=C([O-])CC(=O)[O-]
EC numbers: 1.2.1.15 (malonate-semialdehyde dehydrogenase)

The same reaction in each source database:
- MetaCyc MALONATE-SEMIALDEHYDE-DEHYDROGENASE-RXN: NAD(P)+ + H2O + 3-oxopropanoate = malonate + NAD(P)H + 2 H+
- ModelSEED rxn20160 (3-oxopropanoate:NAD(P)+ oxidoreductase; MALONATE-SEMIALDEHYDE-DEHYDROGENASE-RXN.c; malonate-semialdehyde dehydrogenase): H2O + 3-Oxopropanoate + NAD-P-OR-NOP = 2 H+ + Malonate + NADH-P-OR-NOP
